Ortholog: XK-related protein 9
KEGG ortholog K26814
Symbol: XKR9

[Pathways]
- Efferocytosis (map04148)

[Genes in model organisms]
- Homo sapiens (human): XKR9
- Mus musculus (house mouse): Xkr9
- Rattus norvegicus (rat): Xkr9
- Danio rerio (zebrafish): xkr9

[Cross-references]
- GO: 0017128
- TC: 2.A.112.1.12

[References]
- Suzuki J et al. Exposure of phosphatidylserine by Xk-related protein family members during apoptosis. J Biol Chem 289:30257-30267 (2014) doi:10.1074/jbc.M114.583419
